hemistepsin
organism not stated, Comparative Toxicogenomics Database, MeSH C000626944

Hemistepsin results in decreased expression of protein:
- RELA (PMID 31830547)
